MNXR199339: tetraacyldisaccharide 4'-kinase

Reaction: a lipid A disaccharide (MNXM1562958) + ATP (MNXM3) = a lipid IVA (MNXM1562960) + H(+) (MNXM1) + ADP (MNXM40333)
Mass and charge balanced.
EC numbers: 2.7.1.130 (tetraacyldisaccharide 4'-kinase)

The same reaction in each source database:
- MetaCyc RXN-22485: a lipid A disaccharide + ATP => a lipid IVA + ADP + H+
